# ScrR regulon

Organism: Novosphingobium aromaticivorans DSM 12444
Source: RegPrecise 3
Regulator type: Transcription factor
Regulation mode: repressor
Size: 5 genes in 3 operons
Method: comparative genomics reconstruction; positions are relative to the first gene's start codon

Regulated operons:
Operon omp(Scr)
  Sites: CGATGCAATCGATTGCTAAA at -106 (score 5.7); CATTGCAAACGATTGTATGG at -83 (score 5.8)
  omp(Scr) (Saro_1881): Predicted sucrose-specific TonB-dependent receptor
Operon scrR
  Sites: CCATACAATCGTTTGCAATG at -200 (score 5.8); TTTAGCAATCGATTGCATCG at -177 (score 5.7)
  scrR (Saro_1880): Sucrose utilization transcriptional regulator ScrR, LacI family
Operon scrT-COG3345-sacB
  Site: TTATGCAATCGATTGTTGTC at -84 (score 5.3)
  scrT (Saro_1877): Predicted sucrose transporter, MelB family
  COG3345 (Saro_1878): Alpha-galactosidase (EC 3.2.1.22)
  sacB (Saro_1879): Levansucrase (EC 2.4.1.10)

Biological process: Sucrose utilization
Effector: Sucrose
Regulator family: LacI
Regulator locus tag: Saro_1880
Regulog: ScrR - Sphingomonadales
